ANKS3 (Homo sapiens): relations recorded in Comparative Toxicogenomics Database
Pathway Commons computed the links between genes from records about chemicals. Many just mean that two genes share a chemical or a treatment in the cited papers.

ANKS3 is affected by Aflatoxin B2 alpha [PMID 30157460]; Arsenic [PMID 32603190]; CGP 52608 [PMID 28238834]; aflatoxin B1 [PMID 27153756]; atrazine [PMID 22378314]; coumarin [PMID 35688186]; leflunomide [PMID 28988120]; valproic acid [PMID 29154799].
ANKS3 is in a complex with RORA.